Equation: (S)-lactate + O2 = acetate + CO2 + H2O
Participants:
- (S)-lactate: CHEBI:16651; formula C3H5O3, charge -1; SMILES C[C@H](O)C(=O)[O-]
- O2 [dioxygen]: CHEBI:15379; formula O2, charge 0; SMILES O=O
- acetate: CHEBI:30089; formula C2H3O2, charge -1; SMILES CC(=O)[O-]
- CO2 [carbon dioxide]: CHEBI:16526; formula CO2, charge 0; SMILES O=C=O
- H2O [water]: CHEBI:15377; formula H2O, charge 0; SMILES O
Reaction SMILES (left to right): C[C@H](O)C(=O)[O-].O=O>>CC(=O)[O-].O=C=O.[H]O[H]
Status: approved, chemically balanced.

Enzymes curated in Swiss-Prot (1 proteins, 1 organisms):
- Mycolicibacterium smegmatis (Mycobacterium smegmatis): (P21795; experimental; PMID:4640938)

Literature: PMID:10508058, PMID:13428772

Enzyme classification: EC 1.13.12.4, lactate 2-monooxygenase
Gene Ontology function: GO:0050040 lactate 2-monooxygenase activity
Cross-references: MetaCyc RXN-19631; KEGG R00319
Rhea entry RHEA:16513.
